Reaction: L-2-Aminoadipate adenylate + Holo-Lys2 <-> AMP + alpha-Aminoadipoyl-S-acyl enzyme (SABIO-RK)